L-methionine biosynthesis via de novo pathway in Paraburkholderia phytofirmans (strain DSM 17436 / LMG 22146 / PsJN) (Burkholderia phytofirmans)

Class: Amino-acid biosynthesis

Sub-pathway: L-methionine from L-homocysteine (MetE route)
Step 1 of 1: 5-methyltetrahydropteroyltriglutamate--homocysteine methyltransferase, gene metE (Bphyt_5364), UniProt B2TBS1, EC 2.1.1.14
  5-methyltetrahydropteroyltri-L-glutamate + L-homocysteine = tetrahydropteroyltri-L-glutamate + L-methionine [RHEA:21196]
  Cofactors: Zn(2+)
  Function: Catalyzes the transfer of a methyl group from 5-methyltetrahydrofolate to homocysteine resulting in methionine formation.
  Evidence for the pathway: by sequence model

Sub-pathway: O-succinyl-L-homoserine from L-homoserine
Step 1 of 1: Homoserine O-succinyltransferase, gene metXS (Bphyt_0335), UniProt B2T1N1, EC 2.3.1.46
  L-homoserine + succinyl-CoA = O-succinyl-L-homoserine + CoA [RHEA:22008]
  Location: Cytoplasm
  Evidence for the pathway: by sequence model
